trehalose degradation I (low osmolarity)

Source: MetaCyc pathway diagram

Processes:
1. H2O + α,α-trehalose 6-phosphate => D-glucopyranose + D-glucopyranose 6-phosphate
   catalysed by: TreC; TreA (needs or is activated by α,α-trehalose) (inhibited by D-fructose, β-D-glucopyranose, D-mannitol)
2. D-glucopyranose + ATP => D-glucopyranose 6-phosphate + H+ + ADP
   catalysed by: Glk (needs or is activated by Mn2+, Co2+) (inhibited by ADP, β-D-glucose 6-phosphate); Glk (needs or is activated by Mn2+, Co2+, Mg2+); hexokinase [chloroplast stroma]; glucokinase; hexokinase; glucokinase (inhibited by ADP, β-D-glucose 6-phosphate); GLK; hexokinase-3 [membrane]; hK I [membrane]; fructokinase / hexokinase; hexokinase-2 [mitochondrial outer membrane]; GlcK; Glk (inhibited by phosphoenolpyruvate, D-glucosamine)

Identifier: TREDEGLOW-PWY
